# ecdysone receptor
KEGG ortholog K14034
Symbol: NR1H1, EcR

Pathways
* Apoptosis - fly (map04214)

Functional classification
* KEGG Orthology (KO) > Brite Hierarchies > Protein families: genetic information processing > Transcription factors
* KEGG Orthology (KO) > Brite Hierarchies > Protein families: signaling and cellular processes > Nuclear receptors
* Transcription factors > Eukaryotic type > Zinc finger > Cys4 thyroid hormone receptor-like
* Nuclear receptors > 1. Thyroid hormone like > 1H. Liver X receptor like receptor

Genes in model organisms
* Drosophila melanogaster (fruit fly): EcR

References
* Koelle MR et al. The Drosophila EcR gene encodes an ecdysone receptor, a new member of the steroid receptor superfamily. Cell 67:59-77 (1991) PMID:1913820
